Caption: The 2 metabolic pathways involved in the synthesis of triacylglycerol (TAG). The monoacylglycerol (MAG) pathway, also known as the remodeling pathway, begins with the acylation of MAG with fatty acyl-CoA catalyzed by monoacylglycerol acyltransferase (MGAT). This pathway dominates in the small intestine, a tissue primarily responsible for dietary fat absorption. The glycerol 3-phosphate (G-3-P) pathway is a de novo pathway involved in TAG synthesis in most tissues. The G-3-P pathway begins with the acylation of G-3-P by glycerol-3-phosphate acyltransferase (GPAT) with fatty acyl-CoA, producing lysophosphatidic acid (LPA), followed sequentially by further acylation by LPA acyltransferase (LPAAT) and dephosphorylation by phosphatidic acid (PA) phosphorylase (PAP) to yield diacylgycerol (DAG). The 2 pathways share the final step in converting DAG into TAG, which is catalyzed by diacylglycerol acyltransferase (DGAT). DAG is also used as a substrate for the synthesis of phosphatidic choline (PC) and phosphatidic ethanolamine (PE).
Paper: Beyond triglyceride synthesis: the dynamic functional roles of MGAT and DGAT enzymes in energy metabolism. Yuguang Shi, et al. Am J Physiol Endocrinol Metab. 2009 Jul;297(1):E10-E18. PMC3735925, Fig. 1
Pathway figure: The 2 metabolic pathways involved in the synthesis of triacylglycerol (TAG)
